Organism: Chloranthus spicatus (Chulantree) (Nigrina spicata)

Sub-pathway: malonyl-CoA from acetyl-CoA
Step 1 of 1: Acetyl-coenzyme A carboxylase carboxyl transferase subunit beta, chloroplastic, gene accD, UniProt A6MMD1, EC 2.1.3.15
  N(6)-carboxybiotinyl-L-lysyl-[protein] + acetyl-CoA = N(6)-biotinyl-L-lysyl-[protein] + malonyl-CoA [RHEA:54728]
  Cofactors: Zn(2+)
  Location: Plastid, chloroplast stroma
  Function: Component of the acetyl coenzyme A carboxylase (ACC) complex. Biotin carboxylase (BC) catalyzes the carboxylation of biotin on its carrier protein (BCCP) and then the CO(2) group is transferred by the transcarboxylase to acetyl-CoA to form malonyl-CoA.
  Evidence for the pathway: by sequence model

Pathway: malonyl-CoA biosynthesis (lipid metabolism) in Chloranthus spicatus (Chulantree) (Nigrina spicata).
